A KEGG ortholog group

Pathways:
- Integrated stress response (ISR) signaling pathway (map04156)

Diseases:
- Microcephaly, short stature, and impaired glucose metabolism (H01923)

Functional classification:
- KEGG Orthology (KO) > Brite Hierarchies > Protein families: metabolism > Protein phosphatases and associated proteins
- Protein phosphatases and associated proteins > Protein serine/threonine phosphatases > Phosphoprotein phosphatases (PPPs) > Protein phosphatase-1 > PP1-interacting proteins (PIPs)

The ortholog described above: protein phosphatase 1 regulatory subunit 15B
KEGG ortholog K17558
Symbol: PPP1R15B, CREP

Genes in model organisms:
- Homo sapiens (human): PPP1R15B
- Mus musculus (house mouse): Ppp1r15b
- Rattus norvegicus (rat): Ppp1r15b
- Danio rerio (zebrafish): ppp1r15b, 571470

References:
- Jousse C et al. Inhibition of a constitutive translation initiation factor 2alpha phosphatase, CReP, promotes survival of stressed cells. J Cell Biol 163:767-75 (2003) doi:10.1083/jcb.200308075
